RAC1: innate immunity interactions
Curated in InnateDB. Organism: Homo sapiens.

EED physically associates with RAC1 (physical association). anti bait coimmunoprecipitation, epithelial cell, prostate gland, PMID 24457600
NOD2 and RAC1 physically associate with ERBB2IP (physical association). anti bait coimmunoprecipitation, monocyte, peripheral blood, PMID 18684957
NOD2 physically associates with RAC1 (physical association). anti bait coimmunoprecipitation, monocyte, peripheral blood, PMID 18684957
RAC1 physically associates with ARHGEF7 (physical association). anti bait coimmunoprecipitation, monocyte, peripheral blood, PMID 18684957